Caption: Metabolic pathways involved in ALD patients with ascites. Our data suggested the dysregulation in the fatty acid metabolism pathway, amino acid metabolism pathway, and steroid and hormone biosynthesis pathway during ALD-related ascites progression.
Paper: Metabolomic Analysis Uncovers Lipid and Amino Acid Metabolism Disturbance During the Development of Ascites in Alcoholic Liver Disease. Cheng Cheng, et al. Front Med (Lausanne). 2022;9:815467. PMC9234647, F4
Pathway figure: Metabolomic Analysis Uncovers Lipid and Amino Acid Metabolism Disturbance During the Development of Ascites in Alcoholic Liver Disease
